Rhbg (MGI:MGI:1927379)
GO-CAM causal activity model. Organism: Mus musculus.

Other statements:
- Rhbg (located in plasma membrane) [PMID 11024028]